4-chlorophenol
Homo sapiens, Comparative Toxicogenomics Database, MeSH C029107

4-chlorophenol affects the activity of protein polymorphism:
- SCN4A (PMID 11282107)

4-chlorophenol results in decreased activity of protein:
- SULT1A1 (PMID 39855580)

Interactions in context:
- 4-chlorophenol binds to and results in decreased activity of SCN4A protein (PMID 14662728)
